Folic Acid (part 4 of 43)
Mus musculus, Comparative Toxicogenomics Database, MeSH D005492

- [1,2-Dimethylhydrazine co-treated with Folic Acid] results in decreased expression of ANXA1 mRNA (PMID 22206623)
- [Methionine deficiency co-treated with Choline deficiency co-treated with Folic Acid deficiency] results in increased expression of ANXA1 mRNA (PMID 20938992)
- [1,2-Dimethylhydrazine co-treated with Folic Acid] results in decreased expression of ANXA11 mRNA (PMID 22206623)
- [Methionine deficiency co-treated with Choline deficiency co-treated with Folic Acid deficiency] results in decreased methylation of ANXA11 gene (PMID 20938992)
- [Methionine deficiency co-treated with Choline deficiency co-treated with Folic Acid deficiency] results in increased expression of ANXA13 mRNA (PMID 20938992)
- [Methionine deficiency co-treated with Choline deficiency co-treated with Folic Acid deficiency] results in increased expression of ANXA2 mRNA (PMID 20938992)
- [1,2-Dimethylhydrazine co-treated with Folic Acid] results in decreased expression of ANXA3 mRNA (PMID 22206623)
- [Methionine deficiency co-treated with Choline deficiency co-treated with Folic Acid deficiency] results in increased expression of ANXA3 mRNA (PMID 20938992)
- [1,2-Dimethylhydrazine co-treated with Folic Acid] results in decreased expression of ANXA4 mRNA (PMID 22206623)
- [1,2-Dimethylhydrazine co-treated with Folic Acid] results in decreased expression of ANXA5 mRNA (PMID 22206623)
- [Methionine deficiency co-treated with Choline deficiency co-treated with Folic Acid deficiency] results in increased expression of ANXA5 mRNA (PMID 20938992)
- Folic Acid inhibits the reaction [1,2-Dimethylhydrazine results in increased expression of ANXA7 mRNA] (PMID 22206623)
- Folic Acid inhibits the reaction [1,2-Dimethylhydrazine results in increased expression of ANXA8 mRNA] (PMID 22206623)
- [Methionine deficiency co-treated with Choline deficiency co-treated with Folic Acid deficiency] results in increased expression of AOAH mRNA (PMID 20938992)
- Folic Acid inhibits the reaction [1,2-Dimethylhydrazine results in increased expression of AOC1 mRNA] (PMID 22206623)
- [Methionine deficiency co-treated with Choline deficiency co-treated with Folic Acid deficiency] results in increased expression of AOC1 mRNA (PMID 20938992)
- Folic Acid inhibits the reaction [1,2-Dimethylhydrazine results in increased expression of AOPEP mRNA] (PMID 22206623)
- [Methionine deficiency co-treated with Choline deficiency co-treated with Folic Acid deficiency] results in increased methylation of AP1G1 gene (PMID 20938992)
- [Methionine deficiency co-treated with Choline deficiency co-treated with Folic Acid deficiency] results in increased expression of AP1M2 mRNA (PMID 20938992)
- [Methionine deficiency co-treated with Choline deficiency co-treated with Folic Acid deficiency] results in increased methylation of AP1M2 gene (PMID 20938992)
- [Methionine deficiency co-treated with Choline deficiency co-treated with Folic Acid deficiency] results in increased expression of AP1S2 mRNA (PMID 20938992)
- [1,2-Dimethylhydrazine co-treated with Folic Acid] results in decreased expression of AP1S3 mRNA (PMID 22206623)
- [Methionine deficiency co-treated with Choline deficiency co-treated with Folic Acid deficiency] results in decreased methylation of and results in increased expression of AP1S3 (PMID 20938992)
- [Methionine deficiency co-treated with Choline deficiency co-treated with Folic Acid deficiency] results in decreased methylation of AP1S3 gene (PMID 20938992)
- [Methionine deficiency co-treated with Choline deficiency co-treated with Folic Acid deficiency] results in increased expression of AP1S3 mRNA (PMID 20938992)
- [1,2-Dimethylhydrazine co-treated with Folic Acid] results in increased expression of AP2A1 mRNA (PMID 22206623)
- Folic Acid inhibits the reaction [1,2-Dimethylhydrazine results in increased expression of AP2A2 mRNA] (PMID 22206623)
- [1,2-Dimethylhydrazine co-treated with Folic Acid] results in decreased expression of AP2B1 mRNA (PMID 22206623)
- [1,2-Dimethylhydrazine co-treated with Folic Acid] results in decreased expression of AP2M1 mRNA (PMID 22206623)
- Folic Acid inhibits the reaction [1,2-Dimethylhydrazine results in increased expression of AP2S1 mRNA] (PMID 22206623)
- [1,2-Dimethylhydrazine co-treated with Folic Acid] results in decreased expression of AP3B1 mRNA (PMID 22206623)
- [Methionine deficiency co-treated with Choline deficiency co-treated with Folic Acid deficiency] results in decreased methylation of AP3B1 gene (PMID 20938992)
- [1,2-Dimethylhydrazine co-treated with Folic Acid] results in increased expression of AP3B2 mRNA (PMID 22206623)
- Folic Acid inhibits the reaction [1,2-Dimethylhydrazine results in decreased expression of AP3D1 mRNA] (PMID 22206623)
- [Methionine deficiency co-treated with Choline deficiency co-treated with Folic Acid deficiency] results in decreased methylation of and results in increased expression of AP3M2 (PMID 20938992)
- [Methionine deficiency co-treated with Choline deficiency co-treated with Folic Acid deficiency] results in decreased methylation of AP3M2 gene (PMID 20938992)
- [Methionine deficiency co-treated with Choline deficiency co-treated with Folic Acid deficiency] results in increased expression of AP3M2 mRNA (PMID 20938992)
- [1,2-Dimethylhydrazine co-treated with Folic Acid] results in decreased expression of AP3S1 mRNA (PMID 22206623)
- [Methionine deficiency co-treated with Choline deficiency co-treated with Folic Acid deficiency] results in decreased methylation of AP4E1 gene (PMID 20938992)
- [1,2-Dimethylhydrazine co-treated with Folic Acid] results in decreased expression of AP5Z1 mRNA (PMID 22206623)
- [Methionine deficiency co-treated with Choline deficiency co-treated with Folic Acid deficiency] results in increased expression of APAF1 mRNA (PMID 20938992)
- [Methionine deficiency co-treated with Choline deficiency co-treated with Folic Acid deficiency] results in increased methylation of APAF1 gene (PMID 20938992)
- [1,2-Dimethylhydrazine co-treated with Folic Acid] results in increased expression of APBB1IP mRNA (PMID 22206623)
- [Methionine deficiency co-treated with Choline deficiency co-treated with Folic Acid deficiency] results in increased expression of APBB1IP mRNA (PMID 20938992)
- [1,2-Dimethylhydrazine co-treated with Folic Acid] results in increased expression of APC2 mRNA (PMID 22206623)
- [Methionine deficiency co-treated with Choline deficiency co-treated with Folic Acid deficiency] results in increased expression of APCDD1 mRNA (PMID 20938992)
- [Methionine deficiency co-treated with Choline deficiency co-treated with Folic Acid deficiency] results in increased expression of APCS mRNA (PMID 20938992)
- [1,2-Dimethylhydrazine co-treated with Folic Acid] results in decreased expression of APEH mRNA (PMID 22206623)
- Folic Acid inhibits the reaction [1,2-Dimethylhydrazine results in increased expression of APEX1 mRNA] (PMID 22206623)
- [Methionine deficiency co-treated with Choline deficiency co-treated with Folic Acid deficiency] results in decreased expression of APH1A mRNA (PMID 20938992)
- [Methionine deficiency co-treated with Choline deficiency co-treated with Folic Acid deficiency] results in decreased methylation of and results in increased expression of APH1B (PMID 20938992)
- [Methionine deficiency co-treated with Choline deficiency co-treated with Folic Acid deficiency] results in increased expression of APH1B mRNA (PMID 20938992)
- [Methionine deficiency co-treated with Choline deficiency co-treated with Folic Acid deficiency] results in increased methylation of APH1B gene (PMID 20938992)
- [1,2-Dimethylhydrazine co-treated with Folic Acid] results in decreased expression of API5 mRNA (PMID 22206623)
- [1,2-Dimethylhydrazine co-treated with Folic Acid] results in decreased expression of APIP mRNA (PMID 22206623)
- [1,2-Dimethylhydrazine co-treated with Folic Acid] results in decreased expression of APLP1 mRNA (PMID 22206623)
- [APOE gene mutant form affects the susceptibility to Folic Acid] which results in increased expression of APOA1 protein (PMID 17118406)
- [APOE gene mutant form affects the susceptibility to Folic Acid] which results in increased expression of APOA2 protein (PMID 17118406)
- [APOE gene mutant form affects the susceptibility to Folic Acid] which results in increased expression of APOA4 mRNA (PMID 17118406)
- [APOE gene mutant form affects the susceptibility to Folic Acid] which results in increased expression of APOA4 protein (PMID 17118406)
- [Methionine deficiency co-treated with Choline deficiency co-treated with Folic Acid deficiency] results in increased expression of APOA4 mRNA (PMID 20938992)
- [APOE gene mutant form affects the susceptibility to Folic Acid] which results in decreased expression of APOB protein (PMID 17118406)
- Folic Acid inhibits the reaction [1,2-Dimethylhydrazine results in decreased expression of APOBEC1 mRNA] (PMID 22206623)
- [Methionine deficiency co-treated with Choline deficiency co-treated with Folic Acid deficiency] results in increased expression of APOBR mRNA (PMID 20938992)
- APOE gene mutant form affects the susceptibility to Folic Acid (PMID 17118406)
- [APOE gene mutant form affects the susceptibility to Folic Acid] which results in decreased abundance of 8-epi-prostaglandin F2alpha (PMID 17118406)
- [APOE gene mutant form affects the susceptibility to Folic Acid] which results in increased abundance of Cholesterol, HDL analog (PMID 17118406)
- [APOE gene mutant form affects the susceptibility to Folic Acid] which results in increased abundance of Cholesterol, LDL (PMID 17118406)
- [APOE gene mutant form affects the susceptibility to Folic Acid] which results in increased abundance of Cholesterol, VLDL (PMID 17118406)
- Folic Acid affects the reaction [[APOE protein affects the susceptibility to Dietary Fats] which affects the expression of CCL2 mRNA] (PMID 28475147)
- Folic Acid affects the reaction [[APOE protein affects the susceptibility to Dietary Fats] which affects the expression of CCL2 protein] (PMID 28475147)
- Folic Acid affects the reaction [[APOE protein affects the susceptibility to Dietary Fats] which affects the expression of DNMT1 mRNA] (PMID 28475147)
- Folic Acid affects the reaction [[APOE protein affects the susceptibility to Dietary Fats] which affects the expression of DNMT3A mRNA] (PMID 28475147)
- Folic Acid affects the reaction [[APOE protein affects the susceptibility to Dietary Fats] which affects the expression of DNMT3B mRNA] (PMID 28475147)
- Folic Acid affects the reaction [[APOE protein affects the susceptibility to Dietary Fats] which affects the expression of VEGFA mRNA] (PMID 28475147)
- Folic Acid affects the reaction [[APOE protein affects the susceptibility to Dietary Fats] which affects the expression of VEGFA protein] (PMID 28475147)
- Folic Acid affects the reaction [[APOE protein affects the susceptibility to Dietary Fats] which affects the methylation of CCL2 promoter] (PMID 28475147)
- Folic Acid affects the reaction [[APOE protein affects the susceptibility to Dietary Fats] which affects the methylation of VEGFA promoter] (PMID 28475147)
- [1,2-Dimethylhydrazine co-treated with Folic Acid] results in decreased expression of APOL10B mRNA (PMID 22206623)
- [1,2-Dimethylhydrazine co-treated with Folic Acid] results in decreased expression of APOO mRNA (PMID 22206623)
- [1,2-Dimethylhydrazine co-treated with Folic Acid] results in increased expression of APP mRNA (PMID 22206623)
- Folic Acid inhibits the reaction [[APP protein mutant form co-treated with PSEN1 protein mutant form co-treated with MAPT protein mutant form] results in decreased expression of BAD protein modified form] (PMID 29068127)
- Folic Acid inhibits the reaction [[APP protein mutant form co-treated with PSEN1 protein mutant form co-treated with MAPT protein mutant form] results in decreased expression of BCL2L1 protein] (PMID 29068127)
- Folic Acid inhibits the reaction [[APP protein mutant form co-treated with PSEN1 protein mutant form co-treated with MAPT protein mutant form] results in decreased expression of BCL2 protein] (PMID 29068127)
- Folic Acid inhibits the reaction [[APP protein mutant form co-treated with PSEN1 protein mutant form co-treated with MAPT protein mutant form] results in decreased expression of IGF1R protein modified form] (PMID 29068127)
- Folic Acid inhibits the reaction [[APP protein mutant form co-treated with PSEN1 protein mutant form co-treated with MAPT protein mutant form] results in decreased expression of SIRT1 protein] (PMID 29068127)
- Folic Acid inhibits the reaction [[APP protein mutant form co-treated with PSEN1 protein mutant form co-treated with MAPT protein mutant form] results in decreased expression of SOD2 protein] (PMID 29068127)
- Folic Acid inhibits the reaction [[APP protein mutant form co-treated with PSEN1 protein mutant form co-treated with MAPT protein mutant form] results in increased expression of CASP12 protein modified form] (PMID 29068127)
- Folic Acid inhibits the reaction [[APP protein mutant form co-treated with PSEN1 protein mutant form co-treated with MAPT protein mutant form] results in increased expression of CASP3 protein modified form] (PMID 29068127)
- Folic Acid inhibits the reaction [[APP protein mutant form co-treated with PSEN1 protein mutant form co-treated with MAPT protein mutant form] results in increased expression of CASP9 protein modified form] (PMID 29068127)
- Folic Acid inhibits the reaction [[APP protein mutant form co-treated with PSEN1 protein mutant form co-treated with MAPT protein mutant form] results in increased expression of CYCS protein] (PMID 29068127)
- Folic Acid inhibits the reaction [[APP protein mutant form co-treated with PSEN1 protein mutant form co-treated with MAPT protein mutant form] results in increased expression of FADD protein] (PMID 29068127)
- Folic Acid inhibits the reaction [[APP protein mutant form co-treated with PSEN1 protein mutant form co-treated with MAPT protein mutant form] results in increased expression of FAS protein] (PMID 29068127)
- [Methionine deficiency co-treated with Choline deficiency co-treated with Folic Acid deficiency] results in increased expression of APP mRNA (PMID 20938992)
- [1,2-Dimethylhydrazine co-treated with Folic Acid] results in decreased expression of APPBP2 mRNA (PMID 22206623)
- [1,2-Dimethylhydrazine co-treated with Folic Acid] results in decreased expression of APPL1 mRNA (PMID 22206623)
- [1,2-Dimethylhydrazine co-treated with Folic Acid] results in decreased expression of APPL2 mRNA (PMID 22206623)
- [Methionine deficiency co-treated with Choline deficiency co-treated with Folic Acid deficiency] results in decreased methylation of APPL2 gene (PMID 20938992)
- Folic Acid inhibits the reaction [1,2-Dimethylhydrazine results in increased expression of APRT mRNA] (PMID 22206623)
- [Methionine deficiency co-treated with Choline deficiency co-treated with Folic Acid deficiency] results in increased expression of AQP3 mRNA (PMID 20938992)
- [Methionine deficiency co-treated with Choline deficiency co-treated with Folic Acid deficiency] results in increased expression of AQP4 mRNA (PMID 20938992)
- [Methionine deficiency co-treated with Choline deficiency co-treated with Folic Acid deficiency] results in increased expression of AQP5 mRNA (PMID 20938992)
- [Methionine deficiency co-treated with Choline deficiency co-treated with Folic Acid deficiency] results in increased expression of AQP7 mRNA (PMID 20938992)
- [1,2-Dimethylhydrazine co-treated with Folic Acid] results in decreased expression of AQP8 mRNA (PMID 22206623)
- [Methionine deficiency co-treated with Choline deficiency co-treated with Folic Acid deficiency] results in decreased expression of AQP9 mRNA (PMID 20938992)
- [Methionine deficiency co-treated with Choline deficiency co-treated with Folic Acid deficiency] results in decreased expression of AR mRNA (PMID 20938992)
- [1,2-Dimethylhydrazine co-treated with Folic Acid] results in increased expression of ARAP1 mRNA (PMID 22206623)
- [Methionine deficiency co-treated with Choline deficiency co-treated with Folic Acid deficiency] results in increased methylation of ARC gene (PMID 20938992)
- [Methionine deficiency co-treated with Choline deficiency co-treated with Folic Acid deficiency] results in increased expression of AREG mRNA (PMID 20938992)
- Folic Acid inhibits the reaction [1,2-Dimethylhydrazine results in increased expression of AREL1 mRNA] (PMID 22206623)
- [Methionine deficiency co-treated with Choline deficiency co-treated with Folic Acid deficiency] results in decreased methylation of ARF1 gene (PMID 20938992)
- [1,2-Dimethylhydrazine co-treated with Folic Acid] results in decreased expression of ARF4 mRNA (PMID 22206623)
- Folic Acid inhibits the reaction [1,2-Dimethylhydrazine results in increased expression of ARF6 mRNA] (PMID 22206623)
- [1,2-Dimethylhydrazine co-treated with Folic Acid] results in decreased expression of ARFGAP3 mRNA (PMID 22206623)
- [1,2-Dimethylhydrazine co-treated with Folic Acid] results in decreased expression of ARFIP1 mRNA (PMID 22206623)
- [1,2-Dimethylhydrazine co-treated with Folic Acid] results in decreased expression of ARFIP2 mRNA (PMID 22206623)
- Folic Acid inhibits the reaction [lipopolysaccharide, E coli O55-B5 results in decreased expression of ARG1 mRNA] (PMID 27738387)
- Folic Acid inhibits the reaction [1,2-Dimethylhydrazine results in increased expression of ARGLU1 mRNA] (PMID 22206623)
- [Methionine deficiency co-treated with Choline deficiency co-treated with Folic Acid deficiency] results in increased expression of ARHGAP10 mRNA (PMID 20938992)
- [1,2-Dimethylhydrazine co-treated with Folic Acid] results in decreased expression of ARHGAP12 mRNA (PMID 22206623)
- [Methionine deficiency co-treated with Choline deficiency co-treated with Folic Acid deficiency] results in increased expression of ARHGAP15 mRNA (PMID 20938992)
- [1,2-Dimethylhydrazine co-treated with Folic Acid] results in decreased expression of ARHGAP17 mRNA (PMID 22206623)
- [Methionine deficiency co-treated with Choline deficiency co-treated with Folic Acid deficiency] results in increased expression of ARHGAP22 mRNA (PMID 20938992)
- [1,2-Dimethylhydrazine co-treated with Folic Acid] results in increased expression of ARHGAP23 mRNA (PMID 22206623)
- [Methionine deficiency co-treated with Choline deficiency co-treated with Folic Acid deficiency] results in increased expression of ARHGAP25 mRNA (PMID 20938992)
- [Methionine deficiency co-treated with Choline deficiency co-treated with Folic Acid deficiency] results in decreased expression of ARHGAP26 mRNA (PMID 20938992)
- [Methionine deficiency co-treated with Choline deficiency co-treated with Folic Acid deficiency] results in increased expression of ARHGAP30 mRNA (PMID 20938992)
- Folic Acid inhibits the reaction [1,2-Dimethylhydrazine results in decreased expression of ARHGAP31 mRNA] (PMID 22206623)
- [Methionine deficiency co-treated with Choline deficiency co-treated with Folic Acid deficiency] results in decreased methylation of ARHGAP31 gene (PMID 20938992)
- Folic Acid inhibits the reaction [1,2-Dimethylhydrazine results in increased expression of ARHGAP35 mRNA] (PMID 22206623)
- [1,2-Dimethylhydrazine co-treated with Folic Acid] results in decreased expression of ARHGAP8 mRNA (PMID 22206623)
- [Methionine deficiency co-treated with Choline deficiency co-treated with Folic Acid deficiency] results in increased expression of ARHGAP9 mRNA (PMID 20938992)
- [Methionine deficiency co-treated with Choline deficiency co-treated with Folic Acid deficiency] results in increased expression of ARHGDIA mRNA (PMID 20938992)
- [1,2-Dimethylhydrazine co-treated with Folic Acid] results in increased expression of ARHGEF10L mRNA (PMID 22206623)
- [1,2-Dimethylhydrazine co-treated with Folic Acid] results in increased expression of ARHGEF12 mRNA (PMID 22206623)
- Folic Acid inhibits the reaction [1,2-Dimethylhydrazine results in increased expression of ARHGEF16 mRNA] (PMID 22206623)
- Folic Acid inhibits the reaction [1,2-Dimethylhydrazine results in increased expression of ARHGEF17 mRNA] (PMID 22206623)
- [1,2-Dimethylhydrazine co-treated with Folic Acid] results in decreased expression of ARHGEF19 mRNA (PMID 22206623)
- [Methionine deficiency co-treated with Choline deficiency co-treated with Folic Acid deficiency] results in increased expression of ARHGEF2 mRNA (PMID 20938992)
- [1,2-Dimethylhydrazine co-treated with Folic Acid] results in decreased expression of ARHGEF26 mRNA (PMID 22206623)
- [1,2-Dimethylhydrazine co-treated with Folic Acid] results in decreased expression of ARHGEF28 mRNA (PMID 22206623)
- [1,2-Dimethylhydrazine co-treated with Folic Acid] results in increased expression of ARHGEF40 mRNA (PMID 22206623)
- Folic Acid inhibits the reaction [1,2-Dimethylhydrazine results in increased expression of ARHGEF5 mRNA] (PMID 22206623)
- [Methionine deficiency co-treated with Choline deficiency co-treated with Folic Acid deficiency] results in increased expression of ARHGEF6 mRNA (PMID 20938992)
- [Methionine deficiency co-treated with Choline deficiency co-treated with Folic Acid deficiency] results in increased expression of ARHGEF7 mRNA (PMID 20938992)
- [1,2-Dimethylhydrazine co-treated with Folic Acid] results in decreased expression of ARID1A mRNA (PMID 22206623)
- [Methionine deficiency co-treated with Choline deficiency co-treated with Folic Acid deficiency] results in decreased methylation of ARID1A gene (PMID 20938992)
- [Methionine deficiency co-treated with Choline deficiency co-treated with Folic Acid deficiency] results in increased methylation of and results in decreased expression of ARID1B (PMID 20938992)
- [Methionine deficiency co-treated with Choline deficiency co-treated with Folic Acid deficiency] results in increased methylation of ARID1B gene (PMID 20938992)
- [Methionine deficiency co-treated with Choline deficiency co-treated with Folic Acid deficiency] results in decreased methylation of and results in increased expression of ARID3A (PMID 20938992)
- [Methionine deficiency co-treated with Choline deficiency co-treated with Folic Acid deficiency] results in decreased methylation of ARID3A gene (PMID 20938992)
- [Methionine deficiency co-treated with Choline deficiency co-treated with Folic Acid deficiency] results in increased expression of ARID3A mRNA (PMID 20938992)
- [Methionine deficiency co-treated with Choline deficiency co-treated with Folic Acid deficiency] results in decreased methylation of ARID4A gene (PMID 20938992)
- [1,2-Dimethylhydrazine co-treated with Folic Acid] results in decreased expression of ARL1 mRNA (PMID 22206623)
- [Methionine deficiency co-treated with Choline deficiency co-treated with Folic Acid deficiency] results in decreased methylation of ARL10 gene (PMID 20938992)
- [Methionine deficiency co-treated with Choline deficiency co-treated with Folic Acid deficiency] results in increased expression of ARL11 mRNA (PMID 20938992)
- [1,2-Dimethylhydrazine co-treated with Folic Acid] results in increased expression of ARL15 mRNA (PMID 22206623)
- [1,2-Dimethylhydrazine co-treated with Folic Acid] results in increased expression of ARL2 mRNA (PMID 22206623)
- [Methionine deficiency co-treated with Choline deficiency co-treated with Folic Acid deficiency] results in decreased methylation of ARL2 gene (PMID 20938992)
- Folic Acid inhibits the reaction [1,2-Dimethylhydrazine results in increased expression of ARL2BP mRNA] (PMID 22206623)
- [1,2-Dimethylhydrazine co-treated with Folic Acid] results in decreased expression of ARL4A mRNA (PMID 22206623)
- [Methionine deficiency co-treated with Choline deficiency co-treated with Folic Acid deficiency] results in decreased methylation of ARL4A gene (PMID 20938992)
- [1,2-Dimethylhydrazine co-treated with Folic Acid] results in increased expression of ARL4C mRNA (PMID 22206623)
- [Methionine deficiency co-treated with Choline deficiency co-treated with Folic Acid deficiency] results in increased expression of ARL4C mRNA (PMID 20938992)
- Folic Acid inhibits the reaction [1,2-Dimethylhydrazine results in decreased expression of ARL4D mRNA] (PMID 22206623)
- Folic Acid inhibits the reaction [1,2-Dimethylhydrazine results in increased expression of ARL5A mRNA] (PMID 22206623)
- [Methionine deficiency co-treated with Choline deficiency co-treated with Folic Acid deficiency] results in increased expression of ARL5C mRNA (PMID 20938992)
- [1,2-Dimethylhydrazine co-treated with Folic Acid] results in decreased expression of ARL6IP1 mRNA (PMID 22206623)
- [Methionine deficiency co-treated with Choline deficiency co-treated with Folic Acid deficiency] results in decreased methylation of ARL6IP4 gene (PMID 20938992)
- [1,2-Dimethylhydrazine co-treated with Folic Acid] results in decreased expression of ARL6IP5 mRNA (PMID 22206623)
- [1,2-Dimethylhydrazine co-treated with Folic Acid] results in increased expression of ARL6IP6 mRNA (PMID 22206623)
- [1,2-Dimethylhydrazine co-treated with Folic Acid] results in decreased expression of ARL8A mRNA (PMID 22206623)
- [Methionine deficiency co-treated with Choline deficiency co-treated with Folic Acid deficiency] results in decreased methylation of ARL8A gene (PMID 20938992)
- [1,2-Dimethylhydrazine co-treated with Folic Acid] results in decreased expression of ARMC1 mRNA (PMID 22206623)
- [Methionine deficiency co-treated with Choline deficiency co-treated with Folic Acid deficiency] results in increased methylation of ARMC1 gene (PMID 20938992)
- [1,2-Dimethylhydrazine co-treated with Folic Acid] results in decreased expression of ARMC5 mRNA (PMID 22206623)
- [Methionine deficiency co-treated with Choline deficiency co-treated with Folic Acid deficiency] results in increased expression of ARMCX3 mRNA (PMID 20938992)
- [Methionine deficiency co-treated with Choline deficiency co-treated with Folic Acid deficiency] results in decreased methylation of and results in increased expression of ARMCX5 (PMID 20938992)
- [Methionine deficiency co-treated with Choline deficiency co-treated with Folic Acid deficiency] results in decreased methylation of ARMCX5 gene (PMID 20938992)
- [Methionine deficiency co-treated with Choline deficiency co-treated with Folic Acid deficiency] results in increased expression of ARMCX5 mRNA (PMID 20938992)
- [Methionine deficiency co-treated with Choline deficiency co-treated with Folic Acid deficiency] results in decreased methylation of ARNT2 gene (PMID 20938992)
- [1,2-Dimethylhydrazine co-treated with Folic Acid] results in decreased expression of ARPC1A mRNA (PMID 22206623)
- Folic Acid inhibits the reaction [1,2-Dimethylhydrazine results in increased expression of ARPC1B mRNA] (PMID 22206623)
- [1,2-Dimethylhydrazine co-treated with Folic Acid] results in increased expression of ARPC2 mRNA (PMID 22206623)
- Folic Acid inhibits the reaction [1,2-Dimethylhydrazine results in increased expression of ARPC3 mRNA] (PMID 22206623)
- Folic Acid inhibits the reaction [1,2-Dimethylhydrazine results in increased expression of ARPC4 mRNA] (PMID 22206623)
- [1,2-Dimethylhydrazine co-treated with Folic Acid] results in decreased expression of ARPC5L mRNA (PMID 22206623)
- [Methionine deficiency co-treated with Choline deficiency co-treated with Folic Acid deficiency] results in decreased methylation of ARPC5L gene (PMID 20938992)
- Folic Acid inhibits the reaction [1,2-Dimethylhydrazine results in decreased expression of ARRB1 mRNA] (PMID 22206623)
- [Methionine deficiency co-treated with Choline deficiency co-treated with Folic Acid deficiency] results in decreased expression of ARRDC2 mRNA (PMID 20938992)
- [1,2-Dimethylhydrazine co-treated with Folic Acid] results in decreased expression of ARRDC3 mRNA (PMID 22206623)
- [1,2-Dimethylhydrazine co-treated with Folic Acid] results in decreased expression of ARSA mRNA (PMID 22206623)
- [Methionine deficiency co-treated with Choline deficiency co-treated with Folic Acid deficiency] results in increased expression of ARSG mRNA (PMID 20938992)
- [Methionine deficiency co-treated with Choline deficiency co-treated with Folic Acid deficiency] results in increased expression of ART4 mRNA (PMID 20938992)
- [Methionine deficiency co-treated with Choline deficiency co-treated with Folic Acid deficiency] results in decreased methylation of ARVCF gene (PMID 20938992)
- [1,2-Dimethylhydrazine co-treated with Folic Acid] results in decreased expression of AS3MT mRNA (PMID 22206623)
- [1,2-Dimethylhydrazine co-treated with Folic Acid] results in decreased expression of ASAH1 mRNA (PMID 22206623)
- [Methionine deficiency co-treated with Choline deficiency co-treated with Folic Acid deficiency] results in decreased expression of ASAH2 mRNA (PMID 20938992)
- [1,2-Dimethylhydrazine co-treated with Folic Acid] results in decreased expression of ASAP1 mRNA (PMID 22206623)
- [Methionine deficiency co-treated with Choline deficiency co-treated with Folic Acid deficiency] results in increased expression of ASB11 mRNA (PMID 20938992)
- [Methionine deficiency co-treated with Choline deficiency co-treated with Folic Acid deficiency] results in decreased expression of ASB13 mRNA (PMID 20938992)
- [Methionine deficiency co-treated with Choline deficiency co-treated with Folic Acid deficiency] results in increased methylation of ASB18 gene (PMID 20938992)
- [Methionine deficiency co-treated with Choline deficiency co-treated with Folic Acid deficiency] results in increased expression of ASB4 mRNA (PMID 20938992)
- Folic Acid inhibits the reaction [1,2-Dimethylhydrazine results in increased expression of ASCC2 mRNA] (PMID 22206623)
- [Methionine deficiency co-treated with Choline deficiency co-treated with Folic Acid deficiency] results in decreased methylation of and results in increased expression of ASF1B (PMID 20938992)
